The miR-29 regulatory network in Zmpste24−/− progeroid mice
Aging and chronic DNA damage response activate a regulatory pathway involving miR-29 and p53. Alejandro P Ugalde, et al. EMBO J. 2011 Jun 1;30(11):2219-2232. PMC3117645, F9

Model for the miR-29 regulatory network in Zmpste24−/− progeroid mice. Nuclear lamina alterations of Zmpste24−/− cells induce a genomic instability situation that it is recognized by these cells as a chronic DNA damage, thereby activating the p53 signalling pathway. Additionally, nuclear lamina abnormalities disrupt the chromatin–lamina attachment patterns causing profound changes in chromatin structure. These alterations, putatively reinforced by the somatotroph axis and metabolic alterations present in these mice (dotted line), lead to an abnormal miR-29 activation and a subsequent repression of their target genes. These targets include several genes with pro-survival roles, like Bcl-2, Mcl-1, Cdc42, p85-α and Ppm1d/Wip1, whose downregulation leads to a decrease of cell proliferation and an increase of cell senescence and apoptosis, processes that finally result in the loss of tissue and organism homoeostasis. Moreover, Ppm1d repression diminishes the ratio of p53 dephosphorylation, which positively feedbacks the p53 loop, exacerbating the initial situation. Additionally, increased miR-29 levels may directly participate in further exacerbating DNA damage. Dotted lines indicate hypothetical links.

Possible Homo sapiens genes, matched automatically to the figure's text: NARF, PPM1D, DUSP2, HBP1, ADAMTS18, MYCN, IFI30, CDC42
